MNXR110352: ferreirin:NADP+ oxidoreductase

Reaction: H(+) (MNXM1) + 2'-hydroxybiochanin A (MNXM6661) + NADPH (MNXM738702) = NADP(+) (MNXM5) + ferreirin (MNXM8605)
Mass and charge balanced.
Compounds:
- H(+) (MNXM1; mnx:PROTON), H, charge 1, SMILES [H+]
- 2'-hydroxybiochanin A (MNXM6661; chebi:31064), C16H12O6, charge 0, SMILES COC1=CC(O)=C(C2=COC3=CC(O)=CC(O)=C3C2=O)C=C1
- NADPH (MNXM738702; chebi:57783), C21H26N7O17P3, charge -4, SMILES NC(=O)C1=CN([C@@H]2O[C@H](COP(=O)([O-])OP(=O)([O-])OC[C@H]3O[C@@H](N4C=NC5=C4N=CN=C5N)[C@H](OP(=O)([O-])[O-])[C@@H]3O)[C@@H](O)[C@H]2O)C=CC1
- NADP(+) (MNXM5; chebi:58349), C21H25N7O17P3, charge -3, SMILES NC(=O)C1=CC=C[N+]([C@@H]2O[C@H](COP(=O)([O-])OP(=O)([O-])OC[C@H]3O[C@@H](N4C=NC5=C4N=CN=C5N)[C@H](OP(=O)([O-])[O-])[C@@H]3O)[C@@H](O)[C@H]2O)=C1
- ferreirin (MNXM8605; chebi:5018), C16H14O6, charge 0, SMILES COC1=CC(O)=C(C2COC3=C(C2=O)C(O)=CC(O)=C3)C=C1
EC numbers: 1.3.1.45 (2'-hydroxyisoflavone reductase)

The same reaction in each source database:
- KEGG R06563 (ferreirin:NADP+ oxidoreductase): 2'-Hydroxybiochanin A + NADPH + H+ <=> Ferreirin + NADP+
- ModelSEED rxn04418 (ferreirin:NADP+ oxidoreductase; R06563): NADPH + 2 H+ + Dehydroferreirin = NADP + Ferreirin
